Organism: Homo sapiens

Receptors in cell-cell communication lists:
1. BTLA (B- and T-lymphocyte attenuator): listed by Baccin 2019 (via LIANA), Cellinker (via LIANA), ConnectomeDB2025, NicheNet v2; most lists have ligand and receptor the other way round; inferred from the human pair; PMID 12796776

Ligand: VTCN1
Protein name: V-set domain-containing T-cell activation inhibitor 1